SIRT7 (Homo sapiens): relations recorded in Comparative Toxicogenomics Database
This database curates links between chemicals and genes. Its gene-to-gene pairs are inferred by rule, often only because both genes are linked to the same chemical, so the cited papers may not show a direct effect.

SIRT7 changes the state of EIF2S1 [PMID 24210820, 34272796]; PARP1 [PMID 34272796]; XBP1 [PMID 24210820].
SIRT7 controls expression of ATF4 [PMID 34272796]; DDIT3 [PMID 24210820, 34272796]; HSPA5 [PMID 24210820].
SIRT7 is affected by 2,3,7,8-tetrachlorodibenzodioxine [PMID 20106945, 21632981, 33387578]; CGP 52608 [PMID 28238834]; Licochalcone B [PMID 33647349]; N(alpha)-methyl-L-tryptophan [PMID 31054353]; NORCANTHARIDIN [PMID 34272796]; acrolein [PMID 32699268]; acrylamide [PMID 32763439]; alpha-pinene [PMID 32699268]; aristolochic acid A [PMID 33212167]; atrazine [PMID 22378314]; bisphenol A [PMID 29027980, 31016965, 32030086]; cobalt dichloride [PMID 19376846]; copper(II) chloride [PMID 17211630]; copper(II) sulfate [PMID 19549813]; curcumin [PMID 25644192]; cyclosporin A [PMID 25562108]; ozone [PMID 32699268, 35430440]; paclitaxel [PMID 34272796]; paracetamol [PMID 25704631]; quercetin [PMID 21632981]; sunitinib [PMID 31533062]; tunicamycin [PMID 24210820]; valproic acid [PMID 25979313, 29154799]; volatile organic compound [PMID 32699268].
SIRT7 is in a complex with RORA.